Caption: The activation of BIM by cellular stress in normal cells. The expression of BIM is regulated at multiple levels for normal homeostasis. Bim mRNA can be induced by the inhibition of AKT, leading to FOXO3a nuclear translocation and transcriptional activation of Bim. Activation of the Ras/Raf/MEK/ERK/RSK pathway leads to phosphorylation and to proteosomal degradation of BIM. Conversely, BIM can be stabilized by dephosphorylation on growth factor deprivation. Alternatively, JNK-mediated phosphorylation of BIM renders the protein more active. Once activated, BIM can neutralize antiapoptotic BCL-2 family proteins at mitochondria and/or activate BAX by direct protein-protein interaction. See details in the text.
Paper: Targeting the Regulatory Machinery of BIM for Cancer Therapy. Hisashi Harada, et al. Crit Rev Eukaryot Gene Expr. ;22(2):117-129. PMC3834587, FIGURE 1
Pathway figure: Activation of BIM by cellular stress in normal cells
